# transmembrane protein 106A
KEGG ortholog K25049
Symbol: TMEM106A

Functional classification:
- KEGG Orthology (KO) > Not Included in Pathway or Brite > Unclassified: signaling and cellular processes > Signaling proteins

Genes in model organisms:
- Homo sapiens (human): TMEM106A
- Mus musculus (house mouse): Tmem106a
- Rattus norvegicus (rat): Tmem106a
- Danio rerio (zebrafish): tmem106a

Cross-references:
- TC: 9.B.23.1

References:
- Dai H et al. Transmembrane protein 106a activates mouse peritoneal macrophages via the MAPK and NF-kappaB signaling pathways. Sci Rep 5:12461 (2015) PMID:26215746
